A drug

Properties:
* Formula: C5H9NO4. HCl
* Exact mass: 183.0298
* Mol weight: 183.59

Efficacy:
* Supplement (amino acid)

This drug is Glutamic acid hydrochloride.
KEGG drug D07539
Also called: Hypochylin (TN)

Classification:
* Anatomical Therapeutic Chemical (ATC) classification > A ALIMENTARY TRACT AND METABOLISM > A09 DIGESTIVES, INCL. ENZYMES > A09A DIGESTIVES, INCL. ENZYMES > A09AB Acid preparations > A09AB01 Glutamic acid hydrochloride

Comment:
* ATC code: A09AB01

Cross-references:
* CAS: 138-15-8
* PubChem: 96024438
* LigandBox: D07539
* J-GLOBAL: J44.355G
